# gastrin-releasing peptide
KEGG ortholog K05224
Symbol: GRP

Pathways:
* Neuroactive ligand-receptor interaction (map04080)

Functional classification:
* KEGG Orthology (KO) > Brite Hierarchies > Protein families: signaling and cellular processes > Cytokines and neuropeptides
* Cytokines and neuropeptides > Neuropeptides > GPCR binding

Genes in model organisms:
* Homo sapiens (human): GRP
* Mus musculus (house mouse): Grp
* Rattus norvegicus (rat): Grp
* Danio rerio (zebrafish): grp

References:
* Spindel ER et al. Cloning and characterization of cDNAs encoding human gastrin-releasing peptide. Proc Natl Acad Sci U S A 81:5699-703 (1984) PMID:6207529
* Yu YQ et al. Molecular and neural basis of contagious itch behavior in mice. Science 355:1072-1076 (2017) doi:10.1126/science.aak9748
